Organism: Geobacillus kaustophilus HTA426
Source: RegPrecise 3
Regulator type: Transcription factor
Regulation mode: repressor
Size: 4 genes in 2 operons
Method: comparative genomics reconstruction; positions are relative to the first gene's start codon

Regulated operons:
Operon lutA-lutB-lutC
  Site: ATAGTCATCAGATGACCCG at -52 (score 6.3)
  lutA (GK0395): Predicted L-lactate dehydrogenase, Fe-S oxidoreductase subunit
  lutB (GK0394): Predicted L-lactate dehydrogenase, Iron-sulfur cluster-binding subunit
  lutC (GK0393): Predicted L-lactate dehydrogenase, hypothetical protein subunit
Operon lutP
  Site: CCGGTCATCTGATGACTGG at -93 (score 5.9)
  lutP (GK0398): L-lactate permease

Regulon: LutR regulon
Biological process: Lactate utilization
Effector: L-lactate
Regulator family: GntR/Others
Regulator locus tag: GK0396
Regulog: LutR - Bacillales
